Pathway figure: Viral Proteins as Emerging Cancer Therapeutics
Paper: Viral Proteins as Emerging Cancer Therapeutics. Ekta Manocha, et al. Cancers (Basel). 2021 May;13(9):2199. PMC8125098, F3
Text mining of the figure suggests these Mus musculus genes: Tag, Sh3, Arnt

Caption: Schematic representation of apoptin derived peptide (AdP) targeted signaling pathways. AdP binds to SRC- homology 3 (SH3) domain of tyrosine kinases and deactivates PI3K/Akt pathway followed by Aryl hydrocarbon nuclear translocator (ARNT) signaling and MMP-9 suppression leading to inhibition of cell migration along mediating apoptosis.
